Kinetic measurements of one enzymatic reaction
Serratia fonticola: beta-lactamase (EC 3.5.2.6), P80545. Source: Characterization and amino acid sequence analysis of a new oxyimino cephalosporin-hydrolyzing class A beta-lactamase from Serratia fonticola CUV (PMID 9300809).
  - forward direction; rate law Michaelis-Menten; recombinant; pH 7, 37 °C; Km(Cefpirome) 0.00044 M, kcat 745 s^-1, kcat/Km(Cefpirome) 1.69e+06 M^-1 s^-1
Shewanella algae: beta-lactamase (EC 3.5.2.6), blaOXA-55 (Q6VCW0). Source: Genetic and biochemical characterization of a chromosome-encoded carbapenem-hydrolyzing ambler class D beta-lactamase from Shewanella algae (PMID 15105119).
  - forward direction; recombinant; pH 7, 30 °C; kcat 0.1 s^-1, kcat/Km(Cefpirome) 100 M^-1 s^-1, Km(Cefpirome) 0.00067 M
Stenotrophomonas maltophilia: beta-lactamase (EC 3.5.2.6).
  - forward direction; rate law Michaelis-Menten; pH 6.5, 30 °C; kcat/Km(Cefpirome) 2.65e+05 M^-1 s^-1, Km(Cefpirome) 0.00032 ± 2e-05 M, concentration(unknown compound) 5e-07 M, kcat 85 s^-1

Reaction: H2O + Cefpirome <-> Substituted beta-amino acid (SABIO-RK)
MetaNetX Reaction: MNXR134110